Pathway figure: Cigarette smoke-induced LKB1/AMPK pathway deficiency reduces EGFR TKI sensitivity in NSCLC
Paper: Cigarette smoke-induced LKB1/AMPK pathway deficiency reduces EGFR TKI sensitivity in NSCLC. Fang-Ju Cheng, et al. Oncogene. 2021;40(6):1162-1175. PMC7878190, Fig. 6

Caption: LKB1 activation due to glycolysis inhibition is essential for the antiproliferative activity of EGFR TKI in EGFRWT NSCLCs by activating AMPK to suppress mTORC1 function. However, cigarette smoke and its ingredient B[α]P represses LKB1 expression by enhancing its promoter CpG island methylation which renders NSCLC cells resistant to EGFR TKI. The addition of AMPK activator metformin can overcome EGFR TKI resistance in response to cigarette smoke exposure in patients with EGFRWT NSCLC.
